Pathway figure: Summary Chart
Paper: Pathways regulating intestinal stem cells and potential therapeutic targets for radiation enteropathy. Si-Min Chen, et al. Mol Biomed. 2024 Dec;5(NA). PMC11467144, F7
Text mining of the figure suggests these Homo sapiens genes: EGF, LGR5, LIG4, ANGPTL2, MMP17, BMPR1A, KLF4, IL33

Caption: Summary Chart. Main regulatory pathways before intestinal radiation and potential intervention targets after radiation. URI: unconventional prefoldin RPB5 interactor, CA: centella asiatica, TCM: traditional chinese medicine, KGF: keratinocyte growth factor, GLP-2: glucagon-like peptide 2 analogue, 5-HT: 5-hydroxytryptamine, VA: valeric acid, KLF4: Krüppel-like factor 4, HA-β-CD: hyaluronic acid (HA) and β-cyclodextrin (HA-β-CD), ADSC: adipose-derived mesenchymal stem cells, IECs: intestinal epithelial cells, ISCs: intestinal stem cells
